# Pyridoxal 5'-phosphate synthase subunit PdxS (gene PDXS, UniProt Q83MZ9, HMDBP13014); also called PLP synthase subunit PdxS, Pdx1

Organism: Tropheryma whipplei str. Twist
EC: 4.3.3.6
Specific function: Catalyzes the formation of pyridoxal 5'-phosphate from ribose 5-phosphate (RBP), glyceraldehyde 3-phosphate (G3P) and ammonia. The ammonia is provided by the PdxT subunit. Can also use ribulose 5-phosphate and dihydroxyacetone phosphate as substrates, resulting from enzyme-catalyzed isomerization of RBP and G3P, respectively.
Domains: SOR_SNZ (PF01680)

## Pathways
Biosynthesis of cofactors (map01240); pyridoxal 5'-phosphate biosynthesis; Vitamin B6 metabolism (map00750)

## Gene Ontology
Biological process: pyridoxal phosphate biosynthetic process
Molecular function: pyridoxal 5'-phosphate synthase (glutamine hydrolysing) activity

## References
PMID 12902375